PPP5C: pathway-derived functional interactions
Reactome functional interaction network. Organism: Homo sapiens.

- PPP5C acts on [activation, catalysis] RAF1.
- PPP5C acts on [catalysis] ATM, BRAF, H2AX, H3-4, H4C1, HERC2, HRAS, KAT5, KRAS, MDC1, MRE11, NBN, NRAS, NSD2, PIAS4, RAD50, RNF168, RNF8, TP53BP1, UBE2N, UBE2V2, YWHAB.
- PPP5C is functionally linked, without direction, to [same complex, shared input] FKBP5, HSP90AA1, NR3C1.